EC 3.4.19.9: gamma-glutamyl hydrolase (BRENDA) (part 1 of 3)
Reaction: hydrolysis of a gamma-glutamyl bond
Class: Hydrolases > Acting on peptide bonds (peptidases) > Omega peptidases
Synonyms: At1g78680, AtGGH1, AtGGH2, carboxypeptidase G, conjugase, EC 3.4.12.10, EC 3.4.22.12, FGPH, folate conjugase, folate hydrolase, folic acid conjugase, folylpolyglutamate hydrolase, gamma-GH, gamma-Glu-X carboxypeptidase, gamma-glutamyl hydrolase, gamma-polyglutamic acid hydrolase, gammaGH, GGH, GGH2, hydrolase, gamma-glutamyl, LeGGH1, LeGGH2, LeGGH3, low gamma-glutamyl hydrolase, lysosomal gamma-glutamyl carboxypeptidase, PghP, poly(gamma-glutamic acid) endohydrolase, poly(glutamic acid) hydrolase II, polyglutamate hydrolase, pteroyl-poly-gamma-glutamate hydrolase, pteroylpoly-gamma-glutamyl hydrolase, zgammaGH
MetaCyc pathways: 4-hydroxy-2-nonenal detoxification; glutamate removal from folates
KEGG pathways: Folate biosynthesis

Protein:
- Gallus gallus, Rattus norvegicus, Homo sapiens, Bos taurus, Sus scrofa, Mus musculus, Beta vulgaris, Pisum sativum, Bacillus phage phiNIT1, Geobacillus thermodenitrificans [Rao 1977a, Rao 1977b, Elsenhans 1984, Baugh 1970, Silink 1975, Lakshmaiah 1980, Wang 1993, Käferstein 1972, Reisenauer 1981, Horne 1981, Hartley 1988, Chandler 1986, Lavoie 1975, Wang 1986, Krungkrai 1987, Elsenhans 1980, Rosenberg 1980, Leichter 1977, Bhandari 1990, Gregory 1987, Samuels 1986, Chave 2000, Galivan 2000, Chave 1999, Rhee 1998]
- further papers [Li 2002, He 2004, Orsomando 2005, Cheng 2006, Scorpio 2007, Alexander 2008, Eisele 2006, Schneider 2006, Chen 2007, Castellano 2010, Pollard 2009, Smit 2009, Organista-Nava 2010, Tsirulnikov 2012, Kim 2013, Kim 2015]
- IFO 12515, 2 poly(glutamic acid) hydrolases: PGH-I and PGH-II; Micromonospora melanosporea [Muro 1990]
- Japanese healthy individuals; Homo sapiens [Hayashi 2007]
- NBRC16449, CMU29, isolated from Thai Thua-nao, a natto-like fermented soybean food; Bacillus sp. (in: Bacteria) [Chunhachart 2006]
- Sprague-Dawley rats; Rattus norvegicus [Shafizadeh 2007]
- TM-4222; Myrothecium sp., Myrothecium sp. TM-4222 [Tanaka 1993]
- cv. Homesteader; Pisum sativum [Lin 1993]
- patients with chronic myeloid leukemia; Homo sapiens [Jaegerstad 1979]
- single gene and single spliced mRNA; Homo sapiens [Schneider 2006]
- two separate folate conjugase activities in jejunal mucosa: one membrane-bound and concentrated in the brush-border and the other soluble and intracellular; Homo sapiens [Reisenauer 1977]
- Ggh (Q62867) (gene Ggh); Rattus norvegicus [Eisele 2006]
- ggh (Q6NY42); Danio rerio [Chuankhayan 2013]
- ggh (Q6NY42) (AB strain); Danio rerio, Danio rerio AB [Kao 2009]
- GGH (Q92820); Homo sapiens [Kawakami 2008, Sadahiro 2010]
- GGH1 (B2Z9Y3), GGH3 (B2Z9Y4), GGH2 (B2Z9Y5) (GGH1 (B2Z9Y3): Ailsa Craig; GGH3 (B2Z9Y4): Ailsa Craig; GGH2 (B2Z9Y5): Ailsa Craig); Solanum lycopersicum [Akhtar 2008]
- GGH2 (O65355); Arabidopsis thaliana [Orsomando 2005]
- GGH2 (O65355) (isoform GGH2); Arabidopsis thaliana [Ramos-Parra 2013]
- pghP (Q852V1); Bacillus phage phiNIT1 [Fujimoto 2012]

Reaction and mechanism:
- tetrahydropteroyl-(gamma-glutamyl)n + (n-1) H2O = 5,6,7,8-tetrahydrofolate + (n-1) L-glutamate (Tyr36 is catalytically essential); Homo sapiens, Rattus norvegicus [Eisele 2006]
- tetrahydropteroyl-(gamma-glutamyl)n + (n-1) H2O = 5,6,7,8-tetrahydrofolate + (n-1) L-glutamate (catalytic mechanism, the enzyme releases mono- or di-glutamate); Homo sapiens, Rattus norvegicus [Schneider 2006]

Natural substrates and products:
- GGH catalyzes degradation of the active polyglutamates of natural folates and the antifolate methotrexate; Homo sapiens [Cheng 2006]
- folates typically have gamma-linked polyglutamyl tails that make them better enzyme substrates and worse transport substrates than the unglutamylated forms. The tail can be shortened or removed by the vacuolar enzyme gamma-glutamyl hydrolase; Solanum lycopersicum [Akhtar 2008]
- folates typically have gamma-linked polyglutamyl tails that make them better enzyme substrates and worse transport substrates than the unglutamylated forms. The tail can be shortened or removed by the vacuolar enzyme gamma-glutamyl hydrolase. Cleaves PteGlu5 more efficiently than p-aminobenzoylpentaglutamate; Solanum lycopersicum [Akhtar 2008]
- folates typically have gamma-linked polyglutamyl tails that make them better enzyme substrates and worse transport substrates than the unglutamylated forms. The tail can be shortened or removed by the vacuolar enzyme gamma-glutamyl hydrolase. Cleaves PteGlu5 more efficiently than pABAGlu5; Solanum lycopersicum [Akhtar 2008]
- hydrolysis of the gamma-glutamate bond, resulting in folate-mono-Glu; Danio rerio, Danio rerio AB [Kao 2009]
- key enzyme in the metabolism of folic acid and the pharmacology of many antifolate drugs; Homo sapiens, Rattus norvegicus [Eisele 2006]
- the CpG island methylator phenotype in colorectal cancer is defined as concomitant and frequent hypermethylation of CpG islands within gene promoter regions, and is correlated with low expression levels of the enzyme in primary cancer cells, GGH is involved in the folate pathway and in the development and/or progression of this phenotype, CIMP+-related clinicopathological and molecular features, overview; Homo sapiens [Kawakami 2008]
- the enzyme cleaves gamma-polyglutamate chains attached to folates and anti-folates after they enter mammalian cells, the enzyme plays an important role in folate homeostasis and confers resistance to anti-folates, especially methotrexate; Mus musculus, Rattus norvegicus [Schneider 2006]
- the enzyme cleaves gamma-polyglutamate chains attached to folates and anti-folates after they enter mammalian cells, the enzyme plays an important role in folate homeostasis and confers resistance to anti-folates, especially methotrexate, the drugs are dependent on polyglutamylation for activity, overview; Homo sapiens [Schneider 2006]
- the enzyme specifically cleaves D- and L-polyglutamic acid, preferred to entirely of poly-D-glutamic acid, a component of the capsule produced by several strains of Bacillus subtilis, the enzyme has minimal activity in degrading Bacillus anthracis and to remove the capsule from the surface of bacilli, the poly-gamma-D-glutamic acid capsule, no effect on RAW264.7 murine macrophage phagocytosis, and only minimal enhancement of human host neutrophil killing; Bacillus phage phiNIT1 [Scorpio 2007]
- folate + H2O -> pteroate + glutamate; Homo sapiens [Cheng 2006]
- folic acid pentaglutamate + H2O -> ? (PteGlu5); Solanum lycopersicum [Akhtar 2008]
- glutathione + H2O -> ? (enzyme hydrolyses the physiological antioxidant glutathione, suggesting an involvement of the enzyme in the cellular defense mechanism against oxidative stress); Geobacillus thermodenitrificans, Geobacillus thermodenitrificans NG80-2 [Castellano 2010]
- p-aminobenzoylpentaglutamate + H2O -> ? (pABAGlu5); Solanum lycopersicum [Akhtar 2008]
- polyglutamyl-folate + H2O -> monoglutamyl folate + glutamate; Homo sapiens, Rattus norvegicus, Mus musculus [Eisele 2006, Schneider 2006]
- polyglutamyl-folate + H2O -> monoglutamyl folate + glutamate (gamma-glutamyl hydrolase, not glutamate carboxypeptidase II, hydrolyzes dietary folate in rat small intestine); Rattus norvegicus [Shafizadeh 2007]
- pteroylpolyglutamate + H2O -> ? (central enzyme in folyl and antifolyl poly-gamma-glutamate metabolism); Homo sapiens [Li 2002]
- pteroylpolyglutamate + H2O -> ? (central enzyme in folyl and antifolylpoly-gamma-glutamate metabolism); Homo sapiens [Chave 2000]
- pteroylpolyglutamate + H2O -> ? (folate conjugase in the brush-border may accomplish the initial digestion of the dietary pteroylpolyglutamates); Homo sapiens [Reisenauer 1977]
- pteroylpolyglutamate + H2O -> ? (key enzyme in the maintenance of cellular folylpolyglutamate concentration); Homo sapiens [Chave 1999]
- pteroylpolyglutamate + H2O -> ? (pancreatic enzyme may act in vivo in folate digestion and absorption to initiate the deconjugation of dietary pteroylpolyglutamate prior to the action of jejunal brush-border enzyme); Sus scrofa [Bhandari 1990]
- pteroylpolyglutamate + H2O -> ? (possible contribution of biliary enzyme to intestinal absorption of folate polyglutamates); Rattus norvegicus [Horne 1981]
- pteroylpolyglutamate + H2O -> ? (the enzyme is responsible for the intracellular cleavage of poly-gamma-glutamates); Homo sapiens [Galivan 2000]
- pteroylpolyglutamate + H2O -> ? (the enzyme is suggested to be involved in the destruction of microorganisms in granulocytes during phagocytosis); Homo sapiens [Jaegerstad 1979]
- pteroylpolyglutamate + H2O -> ? (the enzyme progressively hydrolyzes glutamyl units from pteroylpolyglutamate, leaving pteroylmonoglutamate as the folate form available for intestinal transport); Homo sapiens [Reisenauer 1981]

Substrates and products:
- either deacylation or rearrangement of the enzyme-product complex is rate-limiting in the isopeptide hydrolysis reaction; Rattus norvegicus [Alexander 2008]
- endopeptidase activity; Rattus norvegicus [Wang 1993]
- enzyme does not show any transpeptidase activity; Geobacillus thermodenitrificans, Geobacillus thermodenitrificans NG80-2 [Castellano 2010]
- isoform GGH2 alone is able to completely deconjugate folates using 50-100 microg/g of sample for 1 h at 37°C in all matrices tested. It removes the tails of folylpolyglutamates from tomato fruit, black bean and peanut seeds, and alfalfa sprouts extracts; Arabidopsis thaliana [Ramos-Parra 2013]
- no hydrolysis of 4-amino-benzoyl-gamma-glutamate; Rattus norvegicus [Wang 1993]
- no hydrolysis of N-carbobenzoxyphenylalanyl-alanine; Pisum sativum [Lin 1993]
- no hydrolysis of alpha-glutamyl peptides; Gallus gallus [Käferstein 1972]
- no hydrolysis of gamma-glutamyl tripeptide; Pisum sativum [Lin 1993]
- no hydrolysis of poly-alpha-glutamate; Rattus norvegicus [Wang 1993]
- progressively removes gamma-glutamyl residues at acidic pH from pteroylpoly-gamma-glutamate to yield pteroyl-alpha-glutamate (folic acid) and free gamma-glutamic acid, highly specific for the gamma-glutamyl bond, but not for the C-terminal amino acid (leaving group), action on gamma-glutamyl bonds is independent of an N-terminal pteroyl moiety; Homo sapiens [Baugh 1970]
- protein-associated poly-gamma-glutamates are poor substrates; Rattus norvegicus [Wang 1993]
- soluble enzyme has a requirement for sulfhydryl groups in the active site; Homo sapiens [Reisenauer 1977]
- the enzyme hydrolyzes synthetically hydrolyzed oligo-gamma-L-glutamates, but not oligo-gamma-D-glutamates, and degrades polyglutamic acid to a hydrolyzed product of about 20 kDa with a ratio of D- and L-glutamic acids of 70:30, thus the enzyme cleaves the bond between two L-glutamic acid residues, overview; Bacillus sp. (in: Bacteria) [Chunhachart 2006]
- the enzyme is a cysteine peptidase; Homo sapiens [Galivan 2000]
- the intracellular enzyme cleaves both terminal and internal gamma-glutamate linkages, in contrast the brush-border enzyme catalyzes the hydrolysis of only terminal gamma-glutamate linkages; Homo sapiens [Wang 1986]
- the intracellular enzyme shows the greatest affinity for the complete folic acid molecule with longer glutamate chains; Homo sapiens [Wang 1986]
- the maximal velocity decreases in the order methothrexate hexaglutamate, methotrexate tetraglutamate, methotrexate pentaglutamate, methotrexate triglutamate; Homo sapiens [Rhee 1998]
- (4,4-difluoro)glutamyl-gamma-glutamate + H2O -> (4,4-difluoro)glutamate + glutamate (the fluorine substitution results in a significant decrease in rates of hydrolysis under steady-state conditions due primarily to a 15fold increase in Km compared to the unsubstituted substrate); Rattus norvegicus [Alexander 2008]
- (poly-gamma-glutamate)n + H2O -> (poly-gamma-glutamate)n-1 + glutamate; Rattus norvegicus [Alexander 2008]
- (poly-gamma-L-glutamate)n + H2O -> oligo-gamma-L-glutamate; Bacillus sp. (in: Bacteria) [Chunhachart 2006]
- 2,4-diamino-10-methyl-pteroylglutamyl-gamma-glutamate + H2O -> 2,4-diamino-10-methyl-pteroate + glutamate + gamma-glutamylglutamate (product: bile enzyme at a ratio of 5:95 and plasma enzyme at a ratio of 23:77); Rattus norvegicus [Horne 1981, Hartley 1988]
- 4-aminobenzoyl-(4,4-difluoro)glutamyl-gamma-glutamate + H2O -> 4-aminobenzoyl-(4,4-difluoro)glutamate + glutamate (the fluorine substitution results in a significant decrease in rates of hydrolysis under steady-state conditions due primarily to a 15fold increase in Km compared to the unsubstituted substrate); Rattus norvegicus [Alexander 2008]
- 4-aminobenzoyl-gamma-Glu + H2O -> 4-aminobenzoate + Glu; Rattus norvegicus [Alexander 2008]
- 4-aminobenzoyl-gamma-Glu-gamma-Glu-Tyr + H2O -> ?; Rattus norvegicus [Alexander 2008]
- 4-aminobenzoyl-penta-gamma-glutamate + H2O -> 4-aminobenzoylglutamate + tetra-gamma-glutamate (product: subsequently degraded to glutamic acid); Rattus norvegicus [Wang 1993]
- 4-aminobenzoyltriglutamate + H2O -> ? (at 13% the rate of pteroyltriglutamate hydrolysis); Pisum sativum [Lin 1993]
- 4-hydroxy-2-nonenal-glutathione conjugate + H2O -> 4-hydroxy-2-nonenal-[Cys-Gly] conjugate + L-glutamate; Mus musculus [Tsirulnikov 2012]
- 5,10-dideazatetrahydrofolate + H2O -> ?; Homo sapiens [Schneider 2006]
- 5,10-methenyltetrahydrofolate glutamate + H2O -> 5,10-methenyltetrahydrofolate + L-glutamate; Arabidopsis thaliana [Ramos-Parra 2013]
- 5,10-methenyltetrahydrofolate heptaglutamate + 7 H2O -> 5,10-methenyltetrahydrofolate + 7 L-glutamate; Arabidopsis thaliana [Ramos-Parra 2013]
- 5,10-methenyltetrahydrofolate hexaglutamate + 6 H2O -> 5,10-methenyltetrahydrofolate + 6 L-glutamate; Arabidopsis thaliana [Ramos-Parra 2013]
- 5-formyltetrahydrofolate glutamate + H2O -> 5-formyltetrahydrofolate + L-glutamate; Arabidopsis thaliana [Ramos-Parra 2013]
- 5-formyltetrahydrofolate heptaglutamate + 7 H2O -> 5-formyltetrahydrofolate + 7 L-glutamate; Arabidopsis thaliana [Ramos-Parra 2013]
- 5-formyltetrahydrofolate hexaglutamate + 6 H2O -> 5-formyltetrahydrofolate + 6 L-glutamate; Arabidopsis thaliana [Ramos-Parra 2013]
- 5-formyltetrahydrofolate triglutamate + H2O -> ?; Danio rerio, Danio rerio AB [Kao 2009]
- 5-L-glutamyl-4-nitroanilide + H2O -> L-glutamic acid + 4-nitroaniline; Geobacillus thermodenitrificans [Castellano 2010]
- 5-methyltetrahydrofolate glutamate + H2O -> 5-methyltetrahydrofolate + L-glutamate; Arabidopsis thaliana [Ramos-Parra 2013]
- 5-methyltetrahydrofolate heptaglutamate + 7 H2O -> 5-methyltetrahydrofolate + 7 L-glutamate; Arabidopsis thaliana [Ramos-Parra 2013]
- 5-methyltetrahydrofolate hexaglutamate + 6 H2O -> 5-methyltetrahydrofolate + 6 L-glutamate; Arabidopsis thaliana [Ramos-Parra 2013]
- di-gamma-L-glutamate + H2O -> L-glutamate; Bacillus sp. (in: Bacteria) [Chunhachart 2006]
- glutamyl-gamma-glutamate + H2O -> glutamate; Rattus norvegicus [Alexander 2008]
- glutathione + H2O -> ?; Geobacillus thermodenitrificans, Geobacillus thermodenitrificans NG80-2 [Castellano 2010]
- L-glutamic acid gamma-(4-nitroanilide) + H2O -> L-glutamic acid + 4-nitroaniline; Geobacillus thermodenitrificans [Castellano 2010]
- methotrexate + H2O -> ?; Homo sapiens [Cheng 2006, Schneider 2006]
- methotrexate diglutamate + H2O -> ?; Homo sapiens [Chave 2000, Chave 1999]
- methotrexate diglutamate + H2O -> ? (poor substrate); Homo sapiens [Rhee 1998]
- methotrexate hexaglutamate + H2O -> methotrexate pentaglutamate + methotrexate tetraglutamate + methotrexate triglutamate + methotrexate diglutamate + methotrexate monoglutamate; Homo sapiens [Rhee 1998]
- methotrexate penta-gamma-glutamate + H2O -> methotrexate-gamma-glutamate + tetra-gamma-glutamate (product: subsequently degraded to glutamic acid); Rattus norvegicus [Wang 1993]
- methotrexate pentaglutamate + H2O -> methotrexate glutamate + tetra-gamma-L-glutamate; Danio rerio [Chuankhayan 2013]
- methotrexate pentaglutamate + H2O -> methotrexate tetraglutamate + methotrexate triglutamate + methotrexate diglutamate + methotrexate monoglutamate + L-glutamate; Homo sapiens [Rhee 1998]
- methotrexate polyglutamate + H2O -> ?; Mus musculus [Samuels 1986]
- methotrexate tetraglutamate + H2O -> ?; Homo sapiens [Rhee 1998]
- methotrexate triglutamate + H2O -> methotrexate monoglutamate + methotrexate diglutamate + glutamate; Homo sapiens [Galivan 2000, Rhee 1998]
- N5-methyltetrahydropteroyltetraglutamate + H2O -> ? (cleaves the terminal gamma-glutamyl residues, finally releasing a monoglutamyl end-product); Gallus gallus [Rao 1977a]
- oligo-gamma-L-glutamate + H2O -> L-glutamate; Bacillus sp. (in: Bacteria) [Chunhachart 2006]
- p-aminobenzoyl-penta-gamma-glutamate + H2O -> ? (AtGGH1 cleaves pentaglutamates mainly to di- and triglutamates); Arabidopsis thaliana [Orsomando 2005]
- p-aminobenzoyl-penta-gamma-glutamate + H2O -> ? (AtGGH2 cleaves pentaglutamates mainly to monoglutamates); Arabidopsis thaliana [Orsomando 2005]
- poly-Glu + H2O -> ? (enzyme is specific for poly(gamma-glutamic) acid, but not for other gamma-glutamyl peptides or amides; product: endo-type specificity, 38% of the original poly-Glu with an average MW of 500000 is converted to smaller peptides, and then depolymerized to a mixture of gamma-oligopeptides which consist of only L-glutamic acid, L-glutamic acid monomer is negligible in the reaction mixture, the remaining 62% of poly(gamma-glutamic acid) are resistant to the enzyme action); Myrothecium sp., Myrothecium sp. TM-4222 [Tanaka 1993]
- poly-Glu + H2O -> ? (product: Glu-Glu + oligomers of Glu); Micromonospora melanosporea [Muro 1990]
- polyglutamyl-folate + H2O -> monoglutamyl folate + glutamate; Rattus norvegicus [Shafizadeh 2007]
- polyglutamyl-folate + H2O -> monoglutamyl folate + glutamate (removal of the poly-gamma-glutamate chains); Homo sapiens, Rattus norvegicus [Eisele 2006]
- polyglutamylfolate + H2O -> ?; Pisum sativum [Lin 1993]
- polyglutamylfolate + H2O -> ? (analogs of the general structure pteroylglutamyl-gamma-glutamyl-gamma-R serve as substrates, low degree of specificity with regard to the nature of the-R group); Homo sapiens [Baugh 1970]
- polyglutamylfolate + H2O -> ? (bond cleavage occurs with equal facility at internal points of the peptide chain); Bos taurus [Silink 1975]
- polyglutamylfolate + H2O -> ? (endo/random hydrolysis of gamma-glutamyl peptide bonds of pteroylpolyglutamate substrates yielding folic acid as the terminal product); Sus scrofa [Bhandari 1990]
- polyglutamylfolate + H2O -> ? (endopeptidase-like mode of action); Rattus norvegicus, Gallus gallus [Elsenhans 1984, Rosenberg 1980]
- polyglutamylfolate + H2O -> ? (enzyme from mouse kidney shows mixed endo- and exopeptidase activity, the enzyme from all other normal tissues and tumor cells is consistent with endopeptidase activity); Mus musculus [Samuels 1986]
- polyglutamylfolate + H2O -> ? (longer chain gamma-glutamyl peptides are preferentially attacked by the enzyme); Bos taurus, Homo sapiens [Silink 1975, Lakshmaiah 1980]
- polyglutamylfolate + H2O -> ? (peptide bond cleavage occurs only at gamma-glutamyl bonds and the presence of a COOH-terminal gamma bond is essential for enzyme action); Bos taurus [Silink 1975]
- polyglutamylfolate + H2O -> ? (sequential hydrolysis of glutamates with the dissociation of substrate from enzymic surface following cleavage of each glutamate seems likely); Homo sapiens [Lakshmaiah 1980]
- polyglutamylfolate + H2O -> ? (specificity towards analogs of pteroylglutamyl-gamma-glutamyl-gamma-glutamic acid); Homo sapiens [Baugh 1970]
- polyglutamylfolate + H2O -> ? (the ability of the gamma polyglutamate and the inability of the alpha polyglutamate to serve as substrate confirm the requirement for a terminal gamma peptide bond); Homo sapiens [Baugh 1970]
- polyglutamylfolate + H2O -> ? (the cleavage of diglutamyl peptides is extremely slow); Bos taurus [Silink 1975]
- polyglutamylfolate + H2O -> ? (the cleavage of gamma bonds is independent of the NH2-terminal pteroyl moiety); Bos taurus [Silink 1975]
- pteroyl-penta-gamma-glutamate + H2O -> ? (AtGGH1 cleaves pentaglutamates mainly to di- and triglutamates); Arabidopsis thaliana [Orsomando 2005]
- pteroyl-penta-gamma-glutamate + H2O -> ? (AtGGH2 cleaves pentaglutamates mainly monoglutamates); Arabidopsis thaliana [Orsomando 2005]
- pteroyldiglutamate + H2O -> ?; Homo sapiens [Reisenauer 1981, Chandler 1986]
- pteroylglutamylhexaglutamate + H2O -> short-chain pteroylglutamates (product: after 60 min incubation, pteroylglutamate is the major product after 120 min, with quantitative recovery of free glutamate, enzyme is an exopeptidase which progressively hydrolyzes glutamyl units from pteroylpolyglutamate, leaving pteroylmonoglutamate as the folate form available for intestinal transport); Homo sapiens [Reisenauer 1981]
- pteroylheptaglutamate + H2O -> ?; Homo sapiens [Chandler 1986]
- pteroylheptaglutamate + H2O -> ? (product: pteroyldiglutamate + gamma-Glu5); Gallus gallus [Rosenberg 1980]
- pteroylheptaglutamate + H2O -> ? (product: pteroylmonoglutamate + hexaglutamyl peptide); Rattus norvegicus [Elsenhans 1984]
- pteroylhexaglutamate + H2O -> ?; Homo sapiens [Reisenauer 1981]
- pteroylpentaglutamate + H2O -> ?; Pisum sativum, Rattus norvegicus, Homo sapiens, Gallus gallus [Lin 1993, Wang 1993, Krungkrai 1987, Rosenberg 1980]
- pteroyltetraglutamate + H2O -> ?; Homo sapiens [Jaegerstad 1979]
- pteroyltriglutamate + H2O -> ?; Rattus norvegicus, Bos taurus, Pisum sativum, Homo sapiens, Sus scrofa [Elsenhans 1984, Silink 1975, Lin 1993, Horne 1981, Chandler 1986, Wang 1986, Bhandari 1990, Gregory 1987]
- pteroyltriglutamate + H2O -> pteroylglutamate + glutamate; Rattus norvegicus, Bos taurus, Homo sapiens, Sus scrofa [Elsenhans 1984, Silink 1975, Horne 1981, Chandler 1986, Wang 1986, Bhandari 1990, Gregory 1987]
- pteroyltriglutamate + H2O -> pteroylglutamate + glutamate (product: + pteroyldiglutamate); Pisum sativum [Lin 1993]
- tetra-gamma-L-glutamate + H2O -> L-glutamate; Bacillus sp. (in: Bacteria) [Chunhachart 2006]
- tri-gamma-L-glutamate + H2O -> L-glutamate; Bacillus sp. (in: Bacteria) [Chunhachart 2006]

References:
[Rao 1977a] Rao, K.N.; Noronha, J.M. Studies on the enzymatic hydrolysis of polyglutamyl folates by chicken liver folyl poly-gamma-glutamyl carboxypeptidase. I. Intracellular localization, purification and partial characterization of the enzyme (1977), Biochim. Biophys. Acta, 481, 594-607.
[Rao 1977b] Rao, K.N.; Noronha, J.M. Studies on the enzymatic hydrolysis of polyglutamyl folates by chicken liver folyl poly-gamma-glutamyl carboxypeptidase. II. Structural studies (1977), Biochim. Biophys. Acta, 481, 608-616.
[Elsenhans 1984] Elsenhans, B.; Ahmad, O.; Rosenberg, I.H. Isolation and characterization of pteroylpolyglutamate hydrolase from rat intestinal mucosa (1984), J. Biol. Chem., 259, 6364-6368.
[Baugh 1970] Baugh, C.M.; Stevens, J.C.; Krumdieck, C.L. Studies on gamma-glutamyl carboxypeptidase. I. The solid phase synthesis of analogs of polyglutamates of folic acid and their effects on human liver gamma-glutamyl carboxypeptidase (1970), Biochim. Biophys. Acta, 212, 116-125.
[Silink 1975] Silink, M.; Reddel, R.; Bethel, M.; Rowe, P.B. Gamma-glutamyl hydrolase conjugase. Purification and properties of the bovine hepatic enzyme (1975), J. Biol. Chem., 250, 5982-5994.
[Lakshmaiah 1980] Lakshmaiah, N.; Ramasastri, B.V. Plasma folic acid conjugase (1980), Methods Enzymol., 66, 670-678.
[Reisenauer 1977] Reisenauer, A.M. Folate conjugase: two separate activities in human jejunum (1977), Science, 198, 196-197.
[Muro 1990] Muro, T.; Nagamori, Y.; Okada, S.; Tominaga, Y. Some properties and action of poly(glutamic acid) hydrolase II from Micromonospora melanosporea IFO 12515 (1990), Agric. Biol. Chem., 54, 1065-1067.
[Lin 1993] Lin, S.; Rogiers, S.; Cossins, E.A. gamma-Glutamyl hydrolase from pea cotyledons (1993), Phytochemistry, 32, 1109-1117.
[Wang 1993] Wang, Y.; Nimec, Z.; Ryan, T.J.; Dias, J.A.; Galivan, J. The properties of the secreted gamma-glutamyl hydrolases from H35 hepatoma cells (1993), Biochim. Biophys. Acta, 1164, 227-235.
[Tanaka 1993] Tanaka, T.; Hiruta, O.; Futamura, T.; Uotani, K.; Satoh, A.; Taniguchi, M.; Or, S. Purification and characterization of poly(g-glutamic acid) hydrolase from a filamentous fungus, Myrothecium sp. TM-4222 (1993), Biosci. Biotechnol. Biochem., 57, 2148-2153.
[Käferstein 1972] Käferstein, H.; Jaenicke, L. Gamma glutamyl carboxypeptidase from chicken pancreas (1972), Hoppe-Seyler's Z. Physiol. Chem., 353, 1153-1158.
[Reisenauer 1981] Reisenauer, A.M.; Halsted, C.H. Human jejunal brush border folate conjugase. Characteristics and inhibition by salicylazosulfapyridine (1981), Biochim. Biophys. Acta, 659, 62-69.
[Horne 1981] Horne, D.W.; Krumdieck, C.L.; Wagner, C. Properties of folic acid gamma-glutamyl hydrolase (conjugase) in rat bile and plasma (1981), J. Nutr., 111, 442-449.
[Hartley 1988] Hartley, D.M.; Snodgrass, S.R.; Bradshaw, P.A. The measurement of gamma-glutamyl hydrolase (conjugase) activity in rat brain (1988), Neurochem. Res., 13, 147-151.
[Chandler 1986] Chandler, C.J.; Wang, T.T.Y.; Halsted, C.H. Pteroylpolyglutamate hydrolase from human jejunal brush borders. Purification and characterization (1986), J. Biol. Chem., 261, 928-933.
[Lavoie 1975] Lavoie, A.; Tripp, E.; Hoffbrand, A.V. Sephadex-gel filtration and heat stability of human jejunal and serum pteroylpolyglutamate hydrolase (folate conjugase). Evidence for two different forms (1975), Biochem. Med., 13, 1-6.
[Wang 1986] Wang, T.T.Y.; Chandler, C.J.; Halsted, C.H. Intracellular pteroylpolyglutamate hydrolase from human jejunal mucosa. Isolation and characterization (1986), J. Biol. Chem., 261, 13551-13555.
[Krungkrai 1987] Krungkrai, J.; Yuthavong, Y.; Webster, H.K. High-performance liquid chromatographic assay for pteroylpolyglutamate hydrolase (1987), J. Chromatogr., 417, 47-56.
[Elsenhans 1980] Elsenhans, B.; Selhub, J.; Rosenberg, I.H. Assay of folylpolyglutamate hydrolase using pteroyl-labeled substrates and selective short-term bacterial uptake for product determination (1980), Methods Enzymol., 66, 663-666.
[Rosenberg 1980] Rosenberg, I.H.; Saini, P.K. Folylpolyglutamate endopeptidase from chicken intestine: isolation with the aid of affinity chromatography (1980), Methods Enzymol., 66, 667-670.
[Leichter 1977] Leichter, J.; Butterworth, C.E.Jr.; Krumdieck, C.L. Partial purification and some properties of pteroylpolyglutamate hydrolase (conjugase) from chicken pancreas (1977), Proc. Soc. Exp. Biol. Med., 154, 98-101.
[Bhandari 1990] Bhandari, S.D.; Gregory, J.F.3rd.; Renuart, D.R.; Merritt, A.M. Properties of pteroylpolyglutamate hydrolase in pancreatic juice of the pig (1990), J. Nutr., 120, 467-475.
[Gregory 1987] Gregory, J.F.3rd.; Ink, S.L.; Cerda, J.J. Comparison of pteroylpolyglutamate hydrolase (folate conjugase) from porcine and human intestinal brush border membrane (1987), Comp. Biochem. Physiol. B, 88, 1135-1141.
[Samuels 1986] Samuels, L.L.; Goutas, L.J.; Priest, D.G.; Piper, J.R.; Sirotnak, F.M. Hydrolytic cleavage of methotrexate gamma-polyglutamates by folylpolyglutamyl hydrolase derived from various tumors and normal tissues of the mouse (1986), Cancer Res., 46, 2230-2235.
[Jaegerstad 1979] Jaegerstad, M.; Olsson, I. Pteroylpolyglutamate hydrolase of human granulocytes. I. Partial purification and kinetic studies (1979), Scand. J. Clin. Lab. Invest., 39, 343-349.
[Chave 2000] Chave, K.J.; Auger, I.E.; Galivan, J.; Ryan, T.J. Molecular modeling and site-directed mutagenesis define the catalytic motif in human gamma -glutamyl hydrolase (2000), J. Biol. Chem., 275, 40365-40370.
[Galivan 2000] Galivan, J.; Ryan, T.J.; Chave, K.; Rhee, M.; Yao, R.; Yin, D. Glutamyl hydrolase: pharmacological role and enzymatic characterization (2000), Pharmacol. Ther., 85, 207-215.
[Chave 1999] Chave, K.J.; Galivan, J.; Ryan, T.J. Site-directed mutagenesis establishes cysteine-110 as essential for enzyme activity in human gamma-glutamyl hydrolase (1999), Biochem. J., 343, 551-555.
[Rhee 1998] Rhee, M.S.; Lindau-Shepard, B.; Chave, K.J.; Galivan, J.; Ryan, T.J. Characterization of human cellular gamma-glutamyl hydrolase (1998), Mol. Pharmacol., 53, 1040-1046.
[Li 2002] Li, H.; Ryan, T.J.; Chave, K.J.; Van Roey, P. Three-dimensional structure of human gamma -glutamyl hydrolase. A class I glatamine amidotransferase adapted for a complex substrate (2002), J. Biol. Chem., 277, 24522-24529.
[He 2004] He, P.; Varticovski, L.; Bowman, E.D.; Fukuoka, J.; Welsh, J.A.; Miura, K.; Jen, J.; Gabrielson, E.; Brambilla, E.; Travis, W.D.; Harris, C.C. Identification of carboxypeptidase E and gamma-glutamyl hydrolase as biomarkers for pulmonary neuroendocrine tumors by cDNA microarray (2004), Hum. Pathol., 35, 1196-1209.
[Orsomando 2005] Orsomando, G.; de la Garza, R.D.; Green, B.J.; Peng, M.; Rea, P.A.; Ryan, T.J.; Gregory, J.F.; Hanson, A.D. Plant gamma-glutamyl hydrolases and folate polyglutamates: characterization, compartmentation, and co-occurrence in vacuoles (2005), J. Biol. Chem., 280, 28877-28884.
[Cheng 2006] Cheng, Q.; Cheng, C.; Crews, K.R.; Ribeiro, R.C.; Pui, C.H.; Relling, M.V.; Evans, W.E. Epigenetic regulation of human gamma-glutamyl hydrolase activity in acute lymphoblastic leukemia cells (2006), Am. J. Hum. Genet., 79, 264-274.
[Scorpio 2007] Scorpio, A.; Chabot, D.J.; Day, W.A.; Obrien, D.K.; Vietri, N.J.; Itoh, Y.; Mohamadzadeh, M.; Friedlander, A.M. Poly-gamma-glutamate capsule-degrading enzyme treatment enhances phagocytosis and killing of encapsulated Bacillus anthracis (2007), Antimicrob. Agents Chemother., 51, 215-222.
[Alexander 2008] Alexander, J.P.; Ryan, T.J.; Ballou, D.P.; Coward, J.K. Gamma-glutamyl hydrolase: kinetic characterization of isopeptide hydrolysis using fluorogenic substrates (2008), Biochemistry, 47, 1228-1239.
[Eisele 2006] Eisele, L.E.; Chave, K.J.; Lehning, A.C.; Ryan, T.J. Characterization of human gamma-glutamyl hydrolase in solution demonstrates that the enzyme is a non-dissociating homodimer (2006), Biochim. Biophys. Acta, 1764, 1479-1486.
[Hayashi 2007] Hayashi, H.; Fujimaki, C.; Inoue, K.; Suzuki, T.; Itoh, K. Genetic polymorphism of C452T (T127I) in human gamma-glutamyl hydrolase in a Japanese population (2007), Biol. Pharm. Bull., 30, 839-841.
[Chunhachart 2006] Chunhachart, O.; Itoh, T.; Sukchotiratana, M.; Tanimoto, H.; Tahara, Y. Characterization of gamma-glutamyl hydrolase produced by Bacillus sp. isolated from Thai Thua-nao (2006), Biosci. Biotechnol. Biochem., 70, 2779-2782.
[Kawakami 2008] Kawakami, K.; Ooyama, A.; Ruszkiewicz, A.; Jin, M.; Watanabe, G.; Moore, J.; Oka, T.; Iacopetta, B.; Minamoto, T. Low expression of gamma-glutamyl hydrolase mRNA in primary colorectal cancer with the CpG island methylator phenotype (2008), Br. J. Cancer, 98, 1555-1561.
[Schneider 2006] Schneider, E.; Ryan, T.J. Gamma-glutamyl hydrolase and drug resistance (2006), Clin. Chim. Acta, 374, 25-32.
[Chen 2007] Chen, L.; Eitenmiller, R.R. Optimization of the trienzyme extraction for the microbiological assay of folate in vegetables (2007), J. Agric. Food Chem., 55, 3884-3888.
[Shafizadeh 2007] Shafizadeh, T.B.; Halsted, C.H. gamma-Glutamyl hydrolase, not glutamate carboxypeptidase II, hydrolyzes dietary folate in rat small intestine (2007), J. Nutr., 137, 1149-1153.
[Kao 2009] Kao, T.T.; Chang, W.N.; Wu, H.L.; Shi, G.Y.; Fu, T.F. Recombinant zebrafish gamma-glutamyl hydrolase exhibits properties and catalytic activities comparable with those of mammalian enzyme (2009), Drug Metab. Dispos., 37, 302-309.
[Akhtar 2008] Akhtar, T.A.; McQuinn, R.P.; Naponelli, V.; Gregory, J.F.; Giovannoni, J.J.; Hanson, A.D. Tomato gamma-glutamylhydrolases: expression, characterization, and evidence for heterodimer formation (2008), Plant Physiol., 148, 775-785.
[Castellano 2010] Castellano, I.; Merlino, A.; Rossi, M.; La Cara, F. Biochemical and structural properties of gamma-glutamyl transpeptidase from Geobacillus thermodenitrificans: An enzyme specialized in hydrolase activity (2010), Biochimie, 92, 464-474.
[Pollard 2009] Pollard, C.; Nitz, M.; Baras, A.; Williams, P.; Moskaluk, C.; Theodorescu, D. Genoproteomic mining of urothelial cancer suggests {gamma}-glutamyl hydrolase and diazepam-binding inhibitor as putative urinary markers of outcome after chemotherapy (2009), Am. J. Pathol., 175, 1824-1830.
[Sadahiro 2010] Sadahiro, S.; Suzuki, T.; Maeda, Y.; Tanaka, A.; Ogoshi, K.; Kamijo, A.; Murayama, C.; Tsukioka, S.; Sakamoto, E.; Fukui, Y.; Oka, T. Molecular determinants of folate levels after leucovorin administration in colorectal cancer (2010), Cancer Chemother. Pharmacol., 65, 735-742.
[Smit 2009] Smit, E.F.; Burgers, S.A.; Biesma, B.; Smit, H.J.; Eppinga, P.; Dingemans, A.M.; Joerger, M.; Schellens, J.H.; Vincent, A.; van Zandwijk, N.; Groen, H.J. Randomized phase II and pharmacogenetic study of pemetrexed compared with pemetrexed plus carboplatin in pretreated patients with advanced non-small-cell lung cancer (2009), J. Clin. Oncol., 27, 2038-2045.
[Organista-Nava 2010] Organista-Nava, J.; Gomez-Gomez, Y.; Saavedra-Herrera, M.V.; Rivera-Ramirez, A.B.; Teran-Porcayo, M.A.; Alarcon-Romero, L.d.e.l..C.; Illades-Aguiar, B.; Leyva-Vazquez, M.A. Polymorphisms of the gamma-glutamyl hydrolase gene and risk of relapse to acute lymphoblastic leukemia in Mexico (2010), Leuk. Res., 34, 728-732.
[Tsirulnikov 2012] Tsirulnikov, K.; Abuladze, N.; Bragin, A.; Faull, K.; Cascio, D.; Damoiseaux, R.; Schibler, M.J.; Pushkin, A. Inhibition of aminoacylase 3 protects rat brain cortex neuronal cells from the toxicity of 4-hydroxy-2-nonenal mercapturate and 4-hydroxy-2-nonenal (2012), Toxicol. Appl. Pharmacol., 263, 303-314.
[Kim 2013] Kim, S.E.; Cole, P.D.; Cho, R.C.; Ly, A.; Ishiguro, L.; Sohn, K.J.; Croxford, R.; Kamen, B.A.; Kim, Y.I. gamma-Glutamyl hydrolase modulation and folate influence chemosensitivity of cancer cells to 5-fluorouracil and methotrexate (2013), Br. J. Cancer, 109, 2175-2188.
[Ramos-Parra 2013] Ramos-Parra, P.; Urrea-Lopez, R.; Diaz de la Garza, R. Folate analysis in complex food matrices: Use of a recombinant Arabidopsis ?-glutamyl hydrolase for folate deglutamylation (2013), Food Res. Int., 54, 177-185.
[Kim 2015] Kim, S.E.; Hinoue, T.; Kim, M.S.; Sohn, K.J.; Cho, R.C.; Cole, P.D.; Weisenberger, D.J.; Laird, P.W.; Kim, Y.I. gamma-Glutamyl hydrolase modulation significantly influences global and gene-specific DNA methylation and gene expression in human colon and breast cancer cells (2015), Genes Nutr., 10, 444.
[Chuankhayan 2013] Chuankhayan, P.; Kao, T.T.; Lin, C.C.; Guan, H.H.; Nakagawa, A.; Fu, T.F.; Chen, C.J. Structural insights into the hydrolysis and polymorphism of methotrexate polyglutamate by zebrafish gamma-glutamyl hydrolase (2013), J. Med. Chem., 56, 7625-7635.
[Fujimoto 2012] Fujimoto, Z.; Kimura, K. Crystal structure of bacteriophage phiNIT1 zinc peptidase PghP that hydrolyzes gamma-glutamyl linkage of bacterial poly-gamma-glutamate (2012), Proteins Struct. Funct. Bioinform., 80, 722-732.